Neurog1 (neurogenin 1)
Mus musculus, TRRUST v2

Content: regulatory links found by sentence-based text mining and checked by hand

Activated targets (1):
- Atoh1 (atonal bHLH transcription factor 1): PMID 20661473

Targets, direction not stated (1):
- Dll3 (delta like canonical Notch ligand 3): PMID 19389376
